Network: Regulation of coagulation cascade, protein C system
KEGG network element N01515, Homo sapiens
Type: Reference

Definition:
PROC -- (F2a+THBD+PROCR) -> APC -> (APC+PROS1) -| (F5a,F8a)

Steps:
Step 1: PROC is converted or moved to APC by (F2a+THBD+PROCR) (Thrombin+THBD+PROCR).
Step 2: APC leads to (APC+PROS1).
Step 3: (APC+PROS1) inhibits (F5a,F8a) (Coagulation factor Va, Coagulation factor VIIIa).

Metabolites:
- Thrombin (C00752)
- APC (C22547)
- Coagulation factor Va (C03780)
- Coagulation factor VIIIa (C04001)

Genes:
- PROC; protein C, inactivator of coagulation factors Va and VIIIa (GeneID 5624)
- THBD; thrombomodulin (GeneID 7056)
- PROCR; protein C receptor (GeneID 10544)
- PROS1; protein S (GeneID 5627)

Network maps:
- Coagulation cascade (nt06514)

Pathways:
- Complement and coagulation cascades (hsa04610)

References:
- Neyrinck AP et al. Protective mechanisms of activated protein C in severe inflammatory disorders. Br J Pharmacol 158:1034-47 (2009) doi:10.1111/j.1476-5381.2009.00251.x
